Curated chemical-gene interactions, Comparative Toxicogenomics Database
Organism: organism not stated

The compound metabolite results in decreased expression of:
- MYC (PMID 9042306)

Compound: tiazofurin (MeSH C033706)
